bridge-like lipid transfer protein family member 3A
KEGG ortholog K28453
Symbol: BLTP3A, SHIP164B, UHRF1BP1

[Genes in model organisms]
  Homo sapiens (human): BLTP3A
  Rattus norvegicus (rat): Bltp3a
